A biochemical reaction

Equation
5alpha,10beta-Diacetoxytaxa-4(20),11-dien-13alpha-ol + [Reduced NADPH---hemoprotein reductase] + Oxygen <=> 5alpha,10beta-Diacetoxytaxa-4(20),11-dien-9alpha,13alpha-diol + [Oxidized NADPH---hemoprotein reductase] + H2O

Substrate-product pairs
- C23267 / C23268 (RC01993)

The reaction described above: 5alpha,10beta-diacetoxytaxa-4(20),11-dien-13alpha-ol,[reduced NADPH---hemoprotein reductase]:oxygen oxidoreductase (9alpha-hydroxylating)
KEGG reaction R13833

Orthologs
- taxane 9alpha-hydroxylase (CYP725A22, K27503)

References
- Liang F et al. Complete biosynthesis and production of paclitaxel in a plant host. Nat Chem Biol (2026) PMID:43073321
